SDR39U1 (Homo sapiens): relations recorded in Comparative Toxicogenomics Database

SDR39U1 is affected by Arsenic Trioxide [PMID 27829220]; Bisphenol B [PMID 34186270]; N(alpha)-methyl-L-tryptophan [PMID 31054353]; Resveratrol [PMID 23557933]; Vitamin E [PMID 19244175]; acrylamide [PMID 32763439]; aflatoxin B1 [PMID 27153756]; benzo[a]pyrene [PMID 27901495]; carbamazepine [PMID 25979313]; cobalt dichloride [PMID 19320972, 19376846, 24386269]; copper(II) sulfate [PMID 19549813]; valproic acid [PMID 25979313].